TRH: innate immunity interactions
Curated in InnateDB. Organism: Homo sapiens.

- LYL1 interacts with TRH (physical association; TRH dna). chromatin immunoprecipitation array, lymphocyte, chronic myeloid leukemia cell line, PMID 18160048
- TRH interacts with CREB1 (physical association; TRH dna). unspecified method, PMID 11134186; chromatin immunoprecipitation array, lymphocyte, chronic myeloid leukemia cell line, PMID 18160048